Possible Homo sapiens genes, matched automatically to the figure's text: P2RY12, WDTC1, ATP8A2, PIK3CA, PIK3CB, PIK3CD, PIK3CG, PIK3R3, PIK3R4, PIK3R5, PIK3R6, PIK3R1, PIK3R2, AKT1, AKT2, AKT3, CAMP

Caption: ADP-induced P2Y12 downstream signaling. ADP binds to and activates the ADP receptor P2Y12 leading to the inhibition of adenylate cyclases, a decrease in cAMP, PI3 kinase activation, and an increase in AKT phosphorylation. This signaling pathway eventually leads to platelet activation and aggregation. This figure has been generated using the software Biorender (https://www.biorender.com).
Paper: The Signaling Pathway of the ADP Receptor P2Y12 in the Immune System: Recent Discoveries and New Challenges. Philomena Entsie, et al. Int J Mol Sci. 2023 Apr;24(7). PMC10095349, F1
Pathway figure: ADP-induced P2Y12 downstream signaling
